Pathway figure: DDRugging glioblastoma: understanding and targeting the DNA damage response to improve future therapies
Paper: DDRugging glioblastoma: understanding and targeting the DNA damage response to improve future therapies. Ola Rominiyi, et al. Mol Oncol. 2022 Jan;16(1):11-41. PMC8732357, F2
Text mining of the figure suggests these Homo sapiens genes: SSB, ATR, ATM, FAP, PARP1, XRCC1, MGMT, FANCI, FANCE

Caption: The effects of clinically approved therapies on the DNA damage response (DDR) and novel strategies to enhance efficacy of current standard‐of‐care treatments. Schematic representation of the main DNA damage lesions (in blue italic) induced by therapies approved for clinical use to treat glioblastoma and associated DDR mechanisms. For each approved treatment, putative strategies to enhance therapeutic efficacy through targeting relevant DDR mechanism(s) are indicated. (A) Radiotherapy: generates large amounts of DNA single‐strand breaks (SSBs) and double‐strand breaks (DSBs), which activate ATR and ATM, respectively. DSB repair is then predominantly undertaken by either nonhomologous end joining (NHEJ), which is available throughout the cell cycle but compromises fidelity, or homologous recombination (HR) DNA repair, which provides a high‐fidelity repair mechanism, but is only available during S and G2 phases of the cell cycle due to the requirement for a sister chromatid. SSB repair relies on PARP1 to detect SSBs and facilitate the recruitment of XRCC1. However, the presence of strand breaks also leads to stalling of DNA replication forks, which depend on the functions of ATR and proteins within the Fanconi anaemia pathway (FAP) for stability and replication restart. Consequently, a strong scientific rationale exists supporting inhibition of either ATM (ATMi), ATR (ATRi), PARP1 (PARPi) or the FAP (FAPi) to enhance the efficacy of radiotherapy. (B) Temozolomide: produces an array of methylation lesions including N3‐methyladenine (N3MeA) and N7‐methylguanine (N7MeG), which are substrates for effective removal via DNA base excision repair (BER), and O6‐methylguanine (O6MeG), which is removed directly by the enzyme MGMT in a suicide reaction. Hypermethylation of the MGMT gene promoter region leads to reduced MGMT expression, shifting the balance in favour of persistent O6MeG. O6MeG can act as a miscoding base during DNA replication, leading to a corresponding C‐to‐T transversion within the complementary DNA strand. If O6MeG is not successfully excised by the mismatch repair (MMR) DNA repair machinery, it endures as a perpetually miscoding base, instigating ‘futile cycles’ of MMR with consequent stalling of DNA replication forks or DSBs. (C) Tumour‐treating fields (TTFields): may negatively impact FAP and HR‐mediated DNA repair processes. TTFields‐induced ‘BRCAness’ (reflecting a relative HR deficiency) provides a compelling rationale to combine this therapeutic modality with PARPi, or potentially FAPi, ATRi or even ATMi. (D) Carmustine (BCNU) – Gliadel® wafers: provide local delivery of this bidirectional DNA alkylating agent, leading to the generation of DNA interstrand crosslinks which impede DNA replication during S phase. This leads to activation of the FAP, within which monoubiquitination of FANCD2 within the FANCD2‐I complex is a key quantifiable step. Activated FANCD2‐I coalesces as foci at sites of DNA damage and acts as a master regulator of downstream DNA repair, recruiting proteins involved in nucleotide excision repair (NER), translesion synthesis (TLS) and HR. Interplay with associated DDR mechanisms, for example ATM and ATR, leads to the phosphorylation of multiple FAP proteins (examples indicated), providing a rationale for the use of non‐FAP DDR inhibitors (e.g. ATRi or ATMi) to sensitise to crosslinking chemotherapy, and for the concept of combining multiple DDR inhibitors (including FAPi) to potentially maximise therapeutic enhancement.
